Protein Phosphorylation in Cancer: Role of Nitric Oxide Signaling Pathway
Protein Phosphorylation in Cancer: Role of Nitric Oxide Signaling Pathway. Xinran Liu, et al. Biomolecules. 2021 Jul;11(7):1009. PMC8301900, F3

Signaling pathways of NO in different cancer types. ①Pretreatment: NOS2 Result: block apoptosis. ②Pretreatment: NO-sulindac Result: inhibit invasion, increase survival and induce ability to adapt to hypoxia. ③Pretreatment: NO-ASA Result: inhibit cancer growth. ④Pretreatment: NO Result: inhibit cell cycle and apoptosis. ⑤Pretreatment: iNOS-induced NO Result: colitis and anti-apoptosis. ⑥Pretreatment: NO Result: metastasis and invasion. ⑦Pretreatment: iNOS/NO Result: impaired cell cycle arrest, DNA repair and apoptosis. ⑧Pretreatment: Axon guidance factor retrin-1 upregulate NO Result: anti-cancer. ⑨Pretreatment: NO donor Result: inhibit proliferation and invasion. ⑩Pretreatment: GSNO Result: inhibit cell proliferation. ⑪Pretreatment: SPER/NO, DETA/NO Result: apoptosis. ⑫Pretreatment: Sepiapterin Result: cell proliferation. ⑬Pretreatment: iNOS Result: cytoprotection. ⑭Pretreatment: NO Result: apoptosis. ⑮Pretreatment: SNP Result: apoptosis.

Possible Homo sapiens genes, matched automatically to the figure's text: MTOR, BAD, PTEN, CDK6, CDK4, FOS
